Proposed metabolic pathway of phoxim by strain YP6
Evaluation of the Strain Bacillus amyloliquefaciens YP6 in Phoxim Degradation via Transcriptomic Data and Product Analysis. Di Meng, et al. Molecules. 2019 Nov;24(21):3997. PMC6864786, F5
